Type: protein
Organism: Homo sapiens

Curated causal relations that act on it:
- Ub:E2 (complex: E2 conjugating enzyme, Ubiquitin) up-regulates the activity of [this protein] by ubiquitination.
  Evidence (PMID 34199813; Homo sapiens): The ubiquitination process is mediated sequentially by three classes of enzymes consisting of a Ub-activating enzyme E1, a Ub-conjugating enzyme E2, and a Ub ligase E3. Ub is first activated by E1 in an adenosine 5′-triphosphate (ATP)-dependent manner t
- PAK1 (Serine/threonine-protein kinase PAK 1) down-regulates the activity of [this protein] by phosphorylation at Ser385 (LMKNKRDsTEITSIL).
  Evidence (PMID 29362425; Homo sapiens, uveal melanoma cell): Using a proteomic approach, we identified serine 385 as a target of group-I PAK kinases […] We have established in vitro that [this protein] is a direct target of PAK1 kinase activity.

Regulated entity: HACE1
Identifier: Q8IYU2
Protein name: E3 ubiquitin-protein ligase HACE1